Organism: Homo sapiens
EC: 2.5.1.18
Copies in the complex: 2

Function:
Conjugation of reduced glutathione to a wide number of exogenous and endogenous hydrophobic electrophiles. Catalyzes isomerization reactions that contribute to the biosynthesis of steroid hormones. Efficiently catalyze obligatory double-bond isomerizations of delta(5)-androstene-3,17-dione and delta(5)-pregnene-3,20-dione, precursors to testosterone and progesterone, respectively.

Reactions catalysed:
Aldophosphamide + Glutathione => 4-Glutathionyl cyclophosphamide + Water

Enzyme or complex: Glutathione S-transferase A3 (GSTA3, UniProt Q16772)